cyclopropanated alpha meroacid ACP (1 cyclopropane ring) (cpd15974) in ModelSEED biochemistry

formula C62H117N2O7PRS, charge -1, mass 1065.0

BiGG meroacidcyc1ACP

Formed in:
- S-Adenosyl-L-methionine + alpha meroacid ACP <=> S-Adenosyl-homocysteine + H+ + cyclopropanated alpha meroacid ACP (1 cyclopropane ring) (rxn10631)
Consumed in:
- S-Adenosyl-L-methionine + cyclopropanated alpha meroacid ACP (1 cyclopropane ring) <=> S-Adenosyl-homocysteine + H+ + cyclopropanated alpha meroacid ACP (2 cyclopropane rings) (rxn10641)